Pathway figure: Regulatory mechanisms of SIRT3 in aging-related pathologies
Paper: Roles of SIRT3 in aging and aging-related diseases. Yuzi You, et al. Int J Biol Sci. 2025;21(11). PMC12374834, F3
Automatic matches of the figure's words to Homo sapiens gene names (unchecked): SIRT3, CD38, PINK1

Caption: Regulatory mechanisms of SIRT3 in aging-related pathologies. (A) Cellular senescence mechanisms. Aging is associated with mitochondrial dysfunction and nuclear instability. SIRT3 regulates essential cellular processes involved in the maintenance of nuclear architecture, chromatin remodeling, and proteostasis, thereby influencing cellular senescence, stem cell exhaustion, and genome instability. (B) Neurodegenerative diseases and age-related hearing loss. SIRT3 exerts regulatory control over mitochondrial dynamics through the precise modulation of TCA cycle intermediates, lipid catabolism, and amino acid metabolic pathways, effectively counteracting ROS-induced oxidative stress. Additionally, SIRT3 mitigates the aggregation of misfolded proteins, which is essential for preserving neuronal function during aging. (C) Renal pathophysiology. Under chronic renal pathological conditions, SIRT3 demonstrates nephroprotective effects by enhancing mitochondrial bioenergetics, attenuating oxidative damage, and improving cellular energy transduction mechanisms. Its role in controlling renal fibrosis and apoptosis is crucial for preventing acute kidney injury and mitigating kidney dysfunction. (D) Cardiovascular pathology. SIRT3 protects cardiomyocytes by modulating ROS levels, oxidative phosphorylation, and KUS70 expression. SIRT3's cardioprotective actions encompass suppression of pathological hypertrophy and apoptotic signaling via selective mitochondrial quality control mechanisms, particularly through PINK1-mediated autophagic pathways. (E) Metabolic dysregulation. SIRT3 serves as a master regulator of bioenergetic processes, including ATP synthesis, gluconeogenic pathways, and ketone body production, particularly in metabolic disorders including obesity and non-alcoholic fatty liver disease. Its ability to mitigate ROS production and restore mitochondrial function in muscle and pancreatic β-cells underscores its importance in metabolic homeostasis. (F) Oncogenic processes. SIRT3 is integral to cancer progression, as it modulates cancer-specific metabolic adaptations including aerobic glycolysis (Warburg effect) and glutaminolysis and increases oxidative phosphorylation efficiency through complex I/III activity modulation. SIRT3 orchestrates key cell fate decisions via cell proliferation, apoptosis, and autophagy, thereby modulating cancer cell survival and metastasis
